LINC00648 (Homo sapiens): relations recorded in Comparative Toxicogenomics Database
Gene-to-gene relations here were derived automatically, often by joining two papers through a shared chemical. They need not mean that one gene acts on the other.

LINC00648 has its expression controlled by NOG [PMID 27188386].
LINC00648 is affected by Aflatoxin B2 alpha [PMID 30157460]; dorsomorphin [PMID 27188386]; entinostat [PMID 26272509, 27188386]; mercury dibromide [PMID 26272509, 27188386]; methylmercury chloride [PMID 28001369]; p-chloromercuribenzoic acid [PMID 26272509, 27188386]; rotenone [PMID 29955902]; sodium arsenite [PMID 25879800, 34032870]; valproic acid [PMID 28001369]; vorinostat [PMID 27188386].